c-Jun-amino-terminal kinase-interacting protein 4
KEGG ortholog K20317
Symbol: SPAG9, JIP4

Functional classification:
- KEGG Orthology (KO) > Brite Hierarchies > Protein families: genetic information processing > Membrane trafficking
- Membrane trafficking > Endosome - Golgi transport > Others > Others

Genes in model organisms:
- Homo sapiens (human): SPAG9
- Mus musculus (house mouse): Spag9
- Drosophila melanogaster (fruit fly): syd
- Caenorhabditis elegans (nematode): unc-16
- Rattus norvegicus (rat): Spag9
- Danio rerio (zebrafish): spag9b, spag9a

Cross-references:
- GO: 0005078 0008432

References:
- Lee CM et al. JLP: A scaffolding protein that tethers JNK/p38MAPK signaling modules and transcription factors. Proc Natl Acad Sci U S A 99:14189-94 (2002) doi:10.1073/pnas.232310199
